Organism: Drosophila melanogaster

Components:
- E(Pc) (UniProt A0A0B4KFP2)
- Act87E (Actin-87E, UniProt P10981)
- MrgBP (MRG/MORF4L-binding protein, UniProt Q7K003)
- Bap55 (UniProt Q7K012)
- DMAP1 (DNA methyltransferase 1-associated protein 1, UniProt Q7K3D8)
- Nipped-A (Transcription-associated protein 1, UniProt Q8I8U7)
- Tip60 (Histone acetyltransferase Tip60, UniProt Q960X4)
- dom (Chromatin remodeling protein domino, UniProt Q9NDJ2-1)
- rept (RuvB-like helicase 2, UniProt Q9V3K3)
- Brd8 (Bromodomain-containing protein 8, UniProt Q9VAM5)
- pont (RuvB-like helicase 1, UniProt Q9VH07)
- YL-1 (Vacuolar protein sorting-associated protein 72 homolog, UniProt Q9VKM6)
- Gas41 (UniProt Q9VM63)
- Eaf6 (Chromatin modification-related protein MEAF6, UniProt Q9VRN3)
- Ing3 (Inhibitor of growth protein 3, UniProt Q9VWS0)
- MRG15 (NuA4 complex subunit EAF3 homolog, UniProt Q9Y0I1)

EC: 3.6.4.12, 2.3.1.48
Rhea reactions: RHEA:13065, RHEA:45948
Evidence: biological system reconstruction evidence based on inference from background scientific knowledge used in manual assertion (ECO:0005547)
References: PMID 32432549

Complex: NuA4 histone acetyltransferase complex
Complex Portal accession: CPX-2264
Also called: DOM-A complex; DOM-A.C complex; TIP60 Complex

Histone acetyl transferase (HAT) complex involved in transcriptional activation of selected genes. The major acetylation targets are lysines-5, 8, and 12 on nucleosomal H4, K5 and K15 on H2A, histone variants H2AZ and H2AX.

Gene Ontology: NuA4 histone acetyltransferase complex (GO:0035267); 3'-5' DNA helicase activity (GO:0043138); positive regulation of transcription, DNA-templated (GO:0045893); H2A histone acetyltransferase activity (GO:0043998); H4 histone acetyltransferase activity (GO:0010485)